Caption: The formation and degradation of differential metabolites in the metabolic pathways. Color gradients represent relative concentrations, with red indicating higher concentrations and blue indicating lower concentrations. Horizontal blocks represent different inoculation methods, with single fermentation depicted on the left and mixed fermentation on the right. Vertical blocks denote different fermentation times, from top to bottom: 1, 7, and 18 d. (For interpretation of the references to color in this figure legend, the reader is referred to the web version of this article.)
Paper: Revealing differences in flavor compounds during plum wine fermentation using single and mixed yeast strains through metabolomic analysis. Tian Li, et al. Food Chem X. 2025 Jan;25(NA). PMC11751420, F7
Pathway figure: Formation and degradation of differential metabolites in the metabolic pathways
